MNXR134161: UMP/CMP kinase

Reaction: GDP (MNXM1103285) + CDP = CMP (MNXM1103302) + GTP (MNXM1103553)
Not balanced or not checked.
Compounds:
- GDP (MNXM1103285; chebi:58189), C10H12N5O11P2, charge -3, SMILES NC1=NC2=C(N=CN2[C@@H]2O[C@H](COP(=O)([O-])OP(=O)([O-])[O-])[C@@H](O)[C@H]2O)C(=O)N1
- CDP (named as in the source reaction)
- CMP (MNXM1103302; chebi:60377), C9H12N3O8P, charge -2, SMILES NC1=NC(=O)N([C@@H]2O[C@H](COP(=O)([O-])[O-])[C@@H](O)[C@H]2O)C=C1
- GTP (MNXM1103553; chebi:37565), C10H12N5O14P3, charge -4, SMILES NC1=NC2=C(N=CN2[C@@H]2O[C@H](COP(=O)([O-])OP(=O)([O-])OP(=O)([O-])[O-])[C@@H](O)[C@H]2O)C(=O)N1
EC numbers: 2.7.4.14 (UMP/CMP kinase)

The same reaction in each source database:
- SABIO-RK 9976: GTP + CMP = GDP + CDP
